Glucose
Salmo trutta, Comparative Toxicogenomics Database, MeSH D005947

Interactions in context:
- INS protein results in increased uptake of Glucose (PMID 22359576)
